# BNIPL
Organism: Homo sapiens
Identifier: Q7Z465
Protein name: Bcl-2/adenovirus E1B 19 kDa-interacting protein 2-like protein

Regulation collected from pathway and interaction resources:
Binding partners, no direction known: BCL2 [HINT, HPRD, Lit-BM-17; PMID 12901880, 9973195]; BNIPL [HPRD, Lit-BM-17; PMID 12901880]; GFER [HINT, HPRD, Lit-BM-17; PMID 12681488, 21988832]; MIF [HINT, HPRD, Lit-BM-17; PMID 12681488, 21988832]

Intercellular roles and location: intracellular, transmembrane